Candidate Homo sapiens genes, from OCR of the figure and alias matching: APAF1, MCL1, MDM2, PDGFB, PTEN, SMARCE1

Caption: miR-29a and HCC carcinogenesis. Graphic illustration of miR-29a signaling pathway on carcinogenic factors. The PubMed identifier (PMID) of references of interest are indicated above the corresponding genes.
Paper: New Insights into the Role of miR-29a in Hepatocellular Carcinoma: Implications in Mechanisms and Theragnostics. Ya-Ling Yang, et al. J Pers Med. 2021 Mar;11(3):219. PMC8003318, F2
Pathway figure: miR-29a and HCC carcinogenesis
